# Ceramide 1-phosphate
KEGG compound C02960
Also called: Ceramide phosphate

## Properties
- Formula: C19H37NO6PR

## Reactions
- ATP + N-Acylsphingosine <=> ADP + Ceramide 1-phosphate (R01495, EC 2.7.1.138)
- Sphingomyelin + H2O <=> Choline + Ceramide 1-phosphate (R02542, EC 3.1.4.41)
- Ceramide 1-phosphate + H2O <=> N-Acylsphingosine + Orthophosphate (R06522, EC 3.1.3.4, 3.1.3.-)

## Pathways
- Sphingolipid metabolism (map00600)
- Metabolic pathways (map01100)

## Classification
- Lipids > SP  Sphingolipids > SP02 Ceramides > SP0205 Ceramide 1-phosphates

## Comment
- Generic compound in reaction hierarchy

## Cross-references
- PubChem: 5876
- ChEBI: 16197
- LIPIDMAPS: LMSP02050000
